5 reactions in ModelSEED biochemistry, ordered through shared intermediates.

1. rxn01122 | D-altronate hydro-lyase (2-dehydro-3-deoxy-D-gluconate-forming) | D-Altronate => H2O + 2-keto-3-deoxygluconate | EC 4.2.1.7
2. rxn01123 | ATP:2-dehydro-3-deoxy-D-gluconate 6-phosphotransferase | ATP + 2-keto-3-deoxygluconate <=> ADP + H+ + 2-Keto-3-deoxy-6-phosphogluconate | EC 2.7.1.178, 2.7.1.45; dG'0 -3.6 +/- 1.5 kcal/mol (dGPredictor)
3. rxn03884 | 2-dehydro-3-deoxy-D-gluconate-6-phosphate D-glyceraldehyde-3-phosphate-lyase | 2-Keto-3-deoxy-6-phosphogluconate <=> Pyruvate + Glyceraldehyde3-phosphate | EC 4.1.2.-, 4.1.2.14; dG'0 3.9 +/- 0.1 kcal/mol (openTECR)
4. rxn01457 | D-Galacturonate aldose-ketose-isomerase | D-Galacturonate <=> D-Tagaturonate | EC 5.3.1.12; dG'0 0.3 +/- 0.5 kcal/mol (eQuilibrator)
5. rxn01857 | D-Altronate:NAD+ 3-oxidoreductase | NAD + D-Altronate <=> NADH + H+ + D-Tagaturonate | EC 1.1.1.58; dG'0 5.8 +/- 0.4 kcal/mol (eQuilibrator)

Name of this MetaCyc pathway: D-galacturonate degradation I
Classes: D-Galacturonate Degradation; Sugar Acid Degradation; Sugar Derivative Degradation; Carboxylate Degradation; Secondary Metabolite Degradation; Degradation/Utilization/Assimilation
Contained in: superpathway of hexuronide and hexuronate degradation; superpathway of microbial D-galacturonate and D-glucuronate degradation